# AT4G28650
Organism: Arabidopsis thaliana

Ligands in cell-cell communication lists:
1. CLE41 (CLAVATA3/ESR (CLE)-related protein 41): listed by PlantPhoneDB; from STRING
2. CLE42 (CLAVATA3/ESR (CLE)-related protein 42): listed by PlantPhoneDB; from STRING
3. LURE1.1 (Protein LURE 1.1): listed by PlantPhoneDB; from STRING
4. LURE1.2 (Protein LURE 1.2): listed by PlantPhoneDB; from STRING; from IntAct; from literature
5. LURE1.3 (Protein LURE 1.3): listed by PlantPhoneDB; from STRING
6. LURE1.4 (Protein LURE 1.4): listed by PlantPhoneDB; from STRING